A lipid-related gene of Arabidopsis thaliana (LIPID MAPS Proteome Database).

EC Number: 2.7.1.67
Catalytic Activity: ATP + 1-phosphatidyl-1D-myo-inositol = ADP + 1-phosphatidyl-1D-myo-inositol 4-phosphate.
Function: The phosphorylation of phosphatidylinositol (PI) to PI4P is the first committed step in the generation of phosphatidylinositol 4,5-bisphosphate (PIP2), a precursor of the second messenger inositol 1,4,5-trisphosphate (InsP3). {ECO:0000250}.
Similarity: Belongs to the PI3/PI4-kinase family. Type II PI4K subfamily. {ECO:0000305}.
Similarity: Contains 1 PI3K/PI4K domain. {ECO:0000305}.
GO function: 1-phosphatidylinositol 4-kinase activity (IEA)
Domains: Phosphatidylinositol 3-/4-kinase, catalytic domain

This is AT3G56600, phosphatidylinositol 4-kinase gamma 8 (Arabidopsis thaliana).